Text mining of the figure suggests these Homo sapiens genes: MARK1, STAT4, STAT2, STAT3, STAT1, RELA, APOC2, ENO3, HLA-A, HLA-C, TFRC, PANX1, FAH, HLA-DRB1, MYC, CD44

Caption: Ingenuity Pathway Analysis of candidate genes downstream of interferon-alpha signaling from dermatomyositis muscle analysis. Genes are implicated in several disease processes including inflammation, tumorigenesis, antigen presentation, and metabolism. Legend illustrates relationship between genes.
Paper: Investigating genetic drivers of dermatomyositis pathogenesis using meta-analysis. Jihad Aljabban, et al. Heliyon. 2020 Sep;6(9):e04866. PMC7522761, F4
Pathway figure: Ingenuity Pathway Analysis of candidate genes downstream of interferon-alpha signaling from dermatomyositis muscle analysis
